tesA, acyl-CoA thioesterase 1 and protease I and lysophospholipase L1 (Escherichia coli K-12)
============================================================

Lipid-related gene in the LIPID MAPS Proteome Database (LMP007769). Gene ID 945127. UniProt P0ADA1.

Synonyms: ECK0488; JW0483; apeA; pldC
Summary: The TAP complex (TesA) is a broad-specificity esterase that carries out thioesterase, arylesterase, lyophospholipase, and protease activities. [More information is available at EcoCyc: EG11542].
Catalytic Activity: 2-lysophosphatidylcholine + H(2)O = glycerophosphocholine + a carboxylate.
Function: Hydrolyzes only long chain acyl thioesters (C12-C18). Specificity similar to chymotrypsin.
Similarity: Belongs to the 'GDSL' lipolytic enzyme family. {ECO:0000305}.
Subcellular Location: Periplasm.
Subunit: Monomer. {ECO:0000269 PubMed:12842470, ECO:0000269 PubMed:15697222}.
KEGG pathways: Biosynthesis of unsaturated fatty acids
BioCyc pathways: acyl-CoA hydrolysis; cis-vaccenate biosynthesis; palmitoleate biosynthesis I; superpathway of fatty acids biosynthesis (E. coli); superpathway of unsaturated fatty acids biosynthesis (E. coli)
GO function: acyl-CoA hydrolase activity (IDA); identical protein binding (IDA); lysophospholipase activity (IDA); palmitoyl-CoA hydrolase activity (IDA); peptidase activity (IDA); phospholipase activity (IDA)
GO process: lipid metabolic process (IEA)
GO component: outer membrane-bounded periplasmic space (IDA)
Domains: Lipase, GDSL; Lipase, GDSL, active site; SGNH_hydro-type_esterase_dom